RHEA:80179: mogrol + UDP-alpha-D-glucose = mogroside I-A1 + UDP + H(+)

Left side:
- mogrol: CHEBI:138974; formula C30H52O4, charge 0; SMILES C[C@H](CC[C@@H](O)C(C)(C)O)[C@H]1CC[C@@]2(C)[C@@H]3CC=C4[C@@H](CC[C@H](O)C4(C)C)[C@]3(C)[C@H](O)C[C@]12C
- UDP-alpha-D-glucose [UDP-α-D-glucose(2−)]: CHEBI:58885; formula C15H22N2O17P2, charge -2; SMILES O=c1ccn([C@@H]2O[C@H](COP(=O)([O-])OP(=O)([O-])O[C@H]3O[C@H](CO)[C@@H](O)[C@H](O)[C@H]3O)[C@@H](O)[C@H]2O)c(=O)[nH]1
Right side:
- mogroside I-A1: CHEBI:229951; formula C36H62O9, charge 0; SMILES C[C@H](CC[C@@H](O[C@@H]1O[C@H](CO)[C@@H](O)[C@H](O)[C@H]1O)C(C)(C)O)[C@H]1CC[C@@]2(C)[C@@H]3CC=C4[C@@H](CC[C@H](O)C4(C)C)[C@]3(C)[C@H](O)C[C@]12C
- UDP [UDP(3−)]: CHEBI:58223; formula C9H11N2O12P2, charge -3; SMILES O=c1ccn([C@@H]2O[C@H](COP(=O)([O-])OP(=O)([O-])[O-])[C@@H](O)[C@H]2O)c(=O)[nH]1
- H(+) [hydron]: CHEBI:15378; formula H, charge 1; SMILES [H+]
Reaction SMILES (left to right): [H][C@@]12C/C=C3/C(C)(C)[C@@H](O)CC[C@@]3([H])[C@]1(C)[C@H](O)C[C@@]1(C)[C@@]2(C)CC[C@]1([H])[C@H](C)CC[C@@H](O)C(C)(C)O.O=C1C=CN([C@@H]2O[C@H](COP(=O)([O-])OP(=O)([O-])O[C@H]3O[C@H](CO)[C@@H](O)[C@H](O)[C@H]3O)[C@@H](O)[C@H]2O)C(=O)N1>>[H][C@@]12CC=C3C(C)(C)[C@@H](O)CC[C@@]3([H])[C@]1(C)[C@H](O)C[C@@]1(C)[C@@]2(C)CC[C@]1([H])[C@H](C)CC[C@@H](O[C@@H]1O[C@H](CO)[C@@H](O)[C@H](O)[C@H]1O)C(C)(C)O.O=C1C=CN([C@@H]2O[C@H](COP(=O)([O-])OP(=O)([O-])[O-])[C@@H](O)[C@H]2O)C(=O)N1.[H+]
Status: approved, chemically balanced.

Enzymes curated in Swiss-Prot (1 proteins, 1 organisms):
- Siraitia grosvenorii (Monk's fruit) (Momordica grosvenorii): UGT720-269-1, Mogroside I-A1 synthase (P0DO66; physiological direction left-to-right; experimental; PMID:27821754)

Literature: PMID:27821754
